Pathway figure: Periostin gene expression in neu-positive breast cancer cells is regulated by a FGFR signaling cross talk with TGFB/PI3K/AKT pathways
Paper: Periostin gene expression in neu-positive breast cancer cells is regulated by a FGFR signaling cross talk with TGFβ/PI3K/AKT pathways. Cédrik Labrèche, et al. Breast Cancer Res. 2021;23:107. PMC8607680, F6
Possible Homo sapiens genes, matched automatically to the figure's text: FGFR1, FGFR2, FGFR3, FGFR4, FGFRL1, FGF2, PRRT2, PRKCA, PRKCB, PRKCD, PRKCE, PRKCG, PRKCH, PRKCI, PRKCQ, PRKCZ, PRKD3, ITGA1, ITGA10, ITGA11, ITGA2, ITGA2B, ITGA3, ITGA4, ITGA5, ITGA6, ITGA7, ITGA8, ITGA9, ITGAD, ITGAE, ITGAL, ITGAM, ITGAV, ITGAX, ITGB1, ITGB2, ITGB3, ITGB4, ITGB5, ITGB6, ITGB7, ITGB8, ITGBL1, PIK3CA, PIK3CB, PIK3CD, PIK3CG, PIK3R3, PIK3R4, PIK3R5, PIK3R6, PIK3R1, PIK3R2, PDK1, PDPK1, AKT1, AKT2, AKT3, POSTN, TGFBR1, TGFBR2, TGFBR3

Caption: Postn gene expression is regulated by both bFGF and TGFβ. Schematic summarizing the regulation of Postn by TGFβ and FGF2. PI3K/AKT is the main drive of Postn expression. Although the exact effectors remain to be identified, FGFR signaling can repress Postn expression by acting on the PI3K/AKT pathway at one or multiple levels. TGFβ signaling is shown to activate PI3K to promote AKT activation and the expression of Postn. Other growth factor receptors and surface integrins shown to activate Postn through AKT are also represented
